Drug: Miransertib (USAN/INN)
KEGG drug D11409

## Properties
- Formula: C27H24N6
- Exact mass: 432.2062
- Mol weight: 432.52

## Efficacy
- Antineoplastic, AKT serine/threonine kinase inhibitor

## Targets
- AKT (PKB)

## Pathways of the targets
- PI3K-Akt signaling pathway (hsa04151)
- Pathways in cancer (hsa05200)

## Classification
- Target-based classification of drugs > Protein kinases > Serine/threonine kinases > AGC group > AKT (PKB)

## Comment
- Treatment of cancer and overgrowth diseases
- Chemical structure group: DG03026

## Cross-references
- CAS: 1313881-70-7
- PubChem: 384585387
- PDB-CCD: 6S1[PDBj]
